Dithiazanine iodide
KEGG compound C18391

[Properties]
- Formula: C23H23N2S2. I
- Exact mass: 518.0347
- Mol weight: 518.48

[Classification]
- Animal drugs in Japan > 97  Agents against pathogenic micro-organisms and parasites (except biological products and disinfectants) > 975  Anthelmintics for digestive organs > 9759  Other anthelmintics for digestive organs

[Cross-references]
- CAS: 514-73-8
- PubChem: 124489065
- ChEBI: 228275
